Automatic matches of the figure's words to Homo sapiens gene names (unchecked): EIF2AK1, EIF2AK3, PLK3, MAP2K3, SP1, CDK2, ESR1

Caption: Evidence for indirect influence of kinases on tau phosphorylation. The diagrams shown represent known interactions, direct and indirect, between kinases (green circles) and tau (red circles). Molecules are represented by node icons. Different shaped node icons represent different families of proteins. Edges between nodes represent an inhibitory interaction (red), an activating interaction (green), or an unknown interaction (gray). The kinases shown (green circles) were identified as having a putative indirect effect on tau (red circles) phosphorylation by activation or inhibition of an intermediary protein. Interactions were identified using the GeneGo MetaCore pathway analysis software Shortest Paths algorithm. cat, catalytic. PKA-cat, protein kinase catalytic subunit; CNK, connector enhancer of KSR, a multidomain protein required for RAS signaling.
Paper: An Unbiased Approach to Identifying Tau Kinases That Phosphorylate Tau at Sites Associated with Alzheimer Disease. Annalisa Cavallini, et al. J Biol Chem. 2013 Aug 9;288(32):23331-23347. PMC3743503, F9
Pathway figure: Evidence for indirect influence of kinases on tau phosphorylation
